Purine and Pyrimidine Biosynthesis in Escherichia coli B str. REL606
Subsystem of iECB_1328, a genome-scale metabolic model of Escherichia coli B str. REL606. It holds 26 reactions and 22 genes.

1. Phosphoribosylaminoimidazole carboxylase (mutase rxn) (AIRC3), EC 5.4.99.18
   5-amino-1-(5-phospho-D-ribosyl)imidazole-4-carboxylate ⇌ 5-phosphoribosyl-5-carboxyaminoimidazole  (cytosol)
   Genes: purE
   Rhea 13194, 13196; KEGG R07405; MetaNetX MNXR95645

2. Aspartate carbamoyltransferase (ASPCT), EC 2.1.3.2
   L-Aspartate + Carbamoyl phosphate → N-Carbamoyl-L-aspartate + H+ + Phosphate  (cytosol)
   Genes: (pyrI and pyrB) or pyrB
   Rhea 20015, 20014; KEGG R01397; MetaNetX MNXR96080

3. Dihydroorotase (DHORTS), EC 3.5.2.3
   (S)-Dihydroorotate + H2O ⇌ N-Carbamoyl-L-aspartate + H+  (cytosol)
   Genes: pyrC
   Rhea 24296, 24298; KEGG R01993; MetaNetX MNXR97428

4. CTP synthase (glutamine) (CTPS2), EC 6.3.4.2
   ATP + L-Glutamine + H2O + UTP → ADP + CTP + L-Glutamate + 2 H+ + Phosphate  (cytosol)
   Genes: pyrG
   Rhea 26427, 26429; KEGG R00573; MetaNetX MNXR96945

5. Dihydoorotic acid dehydrogenase (quinone8) (DHORD2)
   (S)-Dihydroorotate + Ubiquinone-8 → Orotate + Ubiquinol-8  (cytosol)
   Genes: pyrD
   Rhea 28689, 28688; MetaNetX MNXR97418

6. Orotate phosphoribosyltransferase (ORPT), EC 2.4.2.10
   Orotidine 5'-phosphate + Diphosphate ⇌ Orotate + 5-Phospho-alpha-D-ribose 1-diphosphate  (cytosol)
   Genes: pyrE
   Rhea 10381, 10383; KEGG R01870; MetaNetX MNXR102231

7. Glutamine phosphoribosyldiphosphate amidotransferase (GLUPRT), EC 2.4.2.14
   L-Glutamine + H2O + 5-Phospho-alpha-D-ribose 1-diphosphate → L-Glutamate + Diphosphate + 5-Phospho-beta-D-ribosylamine  (cytosol)
   Genes: purF
   Rhea 14905, 14908; KEGG R01072; MetaNetX MNXR100287

8. Phosphoribosylglycinamide synthase (PRAGSr), EC 6.3.4.13
   ATP + Glycine + 5-Phospho-beta-D-ribosylamine ⇌ ADP + N1-(5-Phospho-D-ribosyl)glycinamide + H+ + Phosphate  (cytosol)
   Genes: purD
   KEGG R04144; MetaNetX MNXR103139

9. Phosphoribosylglycinamide formyltransferase (GARFT), EC 2.1.2.2
   10-Formyltetrahydrofolate + N1-(5-Phospho-D-ribosyl)glycinamide ⇌ N2-Formyl-N1-(5-phospho-D-ribosyl)glycinamide + H+ + 5,6,7,8-Tetrahydrofolate  (cytosol)
   Genes: purN
   Rhea 15053, 15054; KEGG R04325; MetaNetX MNXR99623

10. Phosphoribosylformylglycinamidine synthase (PRFGS), EC 6.3.5.3
   ATP + N2-Formyl-N1-(5-phospho-D-ribosyl)glycinamide + L-Glutamine + H2O → ADP + 2-(Formamido)-N1-(5-phospho-D-ribosyl)acetamidine + L-Glutamate + H+ + Phosphate  (cytosol)
   Genes: purL
   Rhea 17132, 17129; MetaNetX MNXR138721

11. Phosphoribosylaminoimidazole synthase (PRAIS), EC 6.3.3.1
   ATP + 2-(Formamido)-N1-(5-phospho-D-ribosyl)acetamidine → ADP + 5-amino-1-(5-phospho-D-ribosyl)imidazole + 2 H+ + Phosphate  (cytosol)
   Genes: purM
   Rhea 23033, 23032; MetaNetX MNXR138720

12. Phosphoribosylaminoimidazole carboxylase (AIRC2), EC 6.3.4.18
   5-amino-1-(5-phospho-D-ribosyl)imidazole + ATP + Bicarbonate → 5-phosphoribosyl-5-carboxyaminoimidazole + ADP + H+ + Phosphate  (cytosol)
   Genes: purK
   Rhea 19318, 19320; MetaNetX MNXR95644

13. Phosphoribosylaminoimidazolecarboxamide formyltransferase (AICART), EC 2.1.2.3
   10-Formyltetrahydrofolate + 5-Amino-1-(5-Phospho-D-ribosyl)imidazole-4-carboxamide ⇌ 5-Formamido-1-(5-phospho-D-ribosyl)imidazole-4-carboxamide + 5,6,7,8-Tetrahydrofolate  (cytosol)
   Genes: purH
   Rhea 22192, 22193; KEGG R04560; MetaNetX MNXR95639

14. IMP cyclohydrolase (IMPC), EC 2.1.2.3, 3.5.4.10
   H2O + IMP ⇌ 5-Formamido-1-(5-phospho-D-ribosyl)imidazole-4-carboxamide  (cytosol)
   Genes: purH
   Rhea 18446, 18445; KEGG R01127; MetaNetX MNXR100783

15. GAR transformylase-T (GART), EC 2.1.2.-
   ATP + Formate + N1-(5-Phospho-D-ribosyl)glycinamide → ADP + N2-Formyl-N1-(5-phospho-D-ribosyl)glycinamide + H+ + Phosphate  (cytosol)
   Genes: purT
   Rhea 24830, 24832; KEGG R06974; MetaNetX MNXR100042

16. Dihydroorotic acid (menaquinone-8) (DHORD5)
   (S)-Dihydroorotate + Menaquinone 8 → Menaquinol 8 + Orotate  (cytosol)
   Genes: pyrD
   Rhea 29200, 29201; MetaNetX MNXR97421

17. Orotidine-5'-phosphate decarboxylase (OMPDC), EC 4.1.1.23
   H+ + Orotidine 5'-phosphate → CO2 + UMP  (cytosol)
   Genes: pyrF
   Rhea 11597, 11599; KEGG R00965; MetaNetX MNXR102190

18. Phosphoribosylaminoimidazolesuccinocarboxamide synthase (PRASCSi_copy1), EC 6.3.2.6
   5-amino-1-(5-phospho-D-ribosyl)imidazole-4-carboxylate + L-Aspartate + ATP → (S)-2-[5-Amino-1-(5-phospho-D-ribosyl)imidazole-4-carboxamido]succinate + ADP + H+ + Phosphate  (cytosol)
   Genes: purC
   Rhea 22631, 22628; KEGG R04591; MetaNetX MNXR108987

19. Adenylosuccinate lyase (ADSL2r), EC 4.3.2.2
   (S)-2-[5-Amino-1-(5-phospho-D-ribosyl)imidazole-4-carboxamido]succinate ⇌ 5-Amino-1-(5-Phospho-D-ribosyl)imidazole-4-carboxamide + Fumarate  (cytosol)
   Genes: purB
   Rhea 23920, 23923; KEGG R04559; MetaNetX MNXR108966

20. Adenylsuccinate lyase (ADSL1r), EC 4.3.2.2
   N6-(1,2-Dicarboxyethyl)-AMP ⇌ AMP + Fumarate  (cytosol)
   Genes: purB
   Rhea 16854, 16853; KEGG R01083; MetaNetX MNXR95493

21. Fumarate dependent DHORD (DHORDfum), EC 1.3.98.1
   (S)-Dihydroorotate + Fumarate → Orotate + Succinate  (cytosol)
   Rhea 30059, 30060; KEGG R01867; MetaNetX MNXR97425

22. Phosphoribosylaminoimidazolesuccinocarboxamide synthase (PRASCSi_copy2), EC 6.3.2.6
   5-amino-1-(5-phospho-D-ribosyl)imidazole-4-carboxylate + L-Aspartate + ATP ⇌ (S)-2-[5-Amino-1-(5-phospho-D-ribosyl)imidazole-4-carboxamido]succinate + ADP + H+ + Phosphate  (cytosol)
   Genes: purC
   Rhea 22631, 22628; KEGG R04591; MetaNetX MNXR108987

23. Adenylosuccinate synthase (ADSS), EC 6.3.4.4
   L-Aspartate + GTP + IMP → N6-(1,2-Dicarboxyethyl)-AMP + GDP + 2 H+ + Phosphate  (cytosol)
   Genes: purA
   Rhea 15755, 15756; KEGG R01135; MetaNetX MNXR95495

24. GMP reductase (GMPR), EC 1.7.1.7
   GMP + 2 H+ + NADPH → IMP + NADP+ + Ammonium  (cytosol)
   Genes: guaC
   Rhea 17186, 17188; KEGG R01134; MetaNetX MNXR100382

25. IMP dehydrogenase (IMPD), EC 1.1.1.205
   H2O + IMP + NAD+ → H+ + NADH + Xanthosine 5'-phosphate  (cytosol)
   Genes: guaB
   Rhea 11711, 11710; KEGG R01130; MetaNetX MNXR100830

26. GMP synthase (GMPS2), EC 6.3.5.2
   ATP + L-Glutamine + H2O + Xanthosine 5'-phosphate → AMP + L-Glutamate + GMP + 2 H+ + Diphosphate  (cytosol)
   Genes: guaA
   Rhea 11680, 11682; KEGG R01231; MetaNetX MNXR100384

Genes: purB, purA, purH, purK, purE, pyrI, pyrB, pyrG, purN, purT, purF, pyrD, guaC, guaA, pyrC, guaB, pyrF, pyrE, purD, purM, purC, purL